Causal activity model. Organism: Mus musculus.

1. activity of Cfh [mutant phenotype: PMID 17921253]
   part of: visual perception [PMID 17921253]
2. activity of Cfh [mutant phenotype: PMID 17921253]
   is causally upstream of or within retina development in camera-type eye [mutant phenotype: PMID 17921253]
3. activity of Cfh [mutant phenotype: PMID 17921253]
   is causally upstream of or within retinal rod cell development [mutant phenotype: PMID 17921253]
4. activity of Cfh [mutant phenotype: PMID 17921253]
   is causally upstream of or within complement activation [mutant phenotype: PMID 17921253]
5. activity of Cfh [mutant phenotype: PMID 17921253]
   is causally upstream of or within organelle localization [mutant phenotype: PMID 17921253]

Gene products: Cfh

Model: Cfh PMID:17921253